indoleamine 2,3-dioxygenase 1
Class: enzyme
Family: Dioxygenases
Genes: human IDO1; mouse Ido1; rat Ido1

Ligands:
1-methyl-L-tryptophan (inhibitor, inhibition; pKi 4.4; human; PMID 24099220)
LW106 (inhibitor, inhibition; pIC50 5.8; human; PMID 29722898)
PF-06840003 (inhibitor, inhibition; pIC50 6.8; human)
amg-1 (inhibitor, inhibition; pIC50 5.5; human; PMID 21835273)
beta-carboline (inhibitor, inhibition; pKi 0.9; human; PMID 21269836)
compound 8u [PMID: 31999451] (inhibitor, inhibition; pKd 7.1; human; PMID 31999451)
epacadostat (inhibitor, inhibition; pIC50 7.2; human; PMID 19507862)
linrodostat (inhibitor, inhibition; human; PMID 29531094)
navoximod (inhibitor, inhibition; pKi 8.2; human; PMID 31264862)
necrostatin-1 (inhibitor, inhibition; pKi 4.9; human; PMID 15711557)
tryptanthrin (inhibitor, inhibition; pKi 5.3; human; PMID 24099220)
tryptanthrin 5i (inhibitor, inhibition; pIC50 7.0; human; PMID 27475108)
tryptanthrin 5i (inhibitor, inhibition; pKi 7.3; human; PMID 27475108)